Pathway figure: Organisation and lineage control in the intestine
Paper: Lineage selection and plasticity in the intestinal crypt. Anna Philpott, et al. Curr Opin Cell Biol. 2014 Dec;31:39-45. PMC4238899, F1
Candidate Homo sapiens genes, from OCR of the figure and alias matching: ASCL2, ATOH1, NEUROD1

Caption: Organisation and lineage control in the intestine. (a) H&E section of intestine showing crypt-to-villus axis. Expanded view of crypt shown alongside a schematic showing the location of the different functional zones. (b) Schematic of classical view of bHLH transcription factor-driven control of fate choice and differentiation in the intestine, and a simplified view of their regulation by Notch signalling. However, complex interaction between cells, potential oscillating expression of bHLHs, and a clear ability to move back up the hierarchy towards stemness, points strongly to a great deal of potential for plasticity, rather than cells following a linear pathway as depicted here.
